Pathway figure: Biomarker-guided translation of brain imaging into disease pathway models
Paper: Biomarker-guided translation of brain imaging into disease pathway models. Erfan Younesi, et al. Sci Rep. 2013;3:3375. PMC3843161, F3
Possible Homo sapiens genes, matched automatically to the figure's text: RHOA, ATRX, GRB14, RAC2, RPL30, TP53AIP1, IGHM, RAC1, EDAR, MAP2K4, BNIP2, ARHGDIB, SMC4, CYP4B1, DFFA, RPAP3, CDC42, IL18, TNFRSF14, DCC, RRAS, RIPK1, PTK2, XIAP, IFT57, PAK2, NFKBIA, BID, VIM, BFAR, GRB10, TFCP2, PTPRC, TP53, PPP2CA, CHD3, CNP, SDC4, BCAP31, LYN, TFAP2A, MUC1, PRKDC, NFKB2, GABRA1, PEA15, RAF1, KDR, RUNX2, STK24, PLD2, CASP10, MAPT, SHC1, NEDD4, FYN, PTPRA, NCF4, RADIL, PICALM, ADRB2, ACTB, PARP2, USO1, NOD1, AKT3, SRF, SATB1, CRADD, GNAZ, FOS, GAP43, DAB2, DSP, PLCB1, LMNA, PSEN2, APP, STAT3, ADD2, TIAM1, SRP72, PSENEN, CD34, ITGB2, GSN, MAPKBP1, FN1, MBP, MYO1F, PRTN3, MAP2K7, FASLG, MMP7

Caption: The model has been enhanced with drug-target and biomarker expression information. Circular nodes in yellow show membership to the HIV-NEF pathway; square nodes in pink are approved drugs targeting the recovered pathway; triangle nodes represent potential biomarkers color coded for their expression levels in AD brain (red: over-expression; green: under-expression).
